# HHIPL2
Organism: Homo sapiens
Protein name: HHIP-like protein 2

Receptors in cell-cell communication lists:
CACHD1 (VWFA and cache domain-containing protein 1): listed by EMBRACE (via LIANA), LRdb, NicheNet v2, OmniPath ligrecextra, Ramilowski 2015, iTALK; putative